# NRDC
Organism: Homo sapiens
Identifier: O43847
Protein name: Nardilysin

Regulation collected from pathway and interaction resources:
- MYC (Myc proto-oncogene protein) inhibits NRDC [SPIKE; PMID 17093053]
- E2F4 (Transcription factor E2F4) regulates transcription of NRDC [HTRIdb; PMID 17531812]
- ESR1 (Estrogen receptor) regulates transcription of NRDC [HTRIdb; PMID 18414489]
- FOXP3 (Forkhead box protein P3) regulates transcription of NRDC [HTRIdb; PMID 20554955]

Intercellular roles and location: intracellular, receptor